# small nucleolar RNA SNORD11
KEGG ortholog K14896
Symbol: SNORD11, SNR70

[Functional classification]
  KEGG Orthology (KO) > Brite Hierarchies > Protein families: genetic information processing > Ribosome biogenesis
  KEGG Orthology (KO) > Brite Hierarchies > RNA family > Non-coding RNAs
  Ribosome biogenesis > Related small nucleolar RNAs > Box C/D snoRNAs > SnoRNAs act as guides for 2'-O-ribose methylation
  Non-coding RNAs > Small non-coding RNA > Small nucleolar RNA

[Genes in model organisms]
  Homo sapiens (human): SNORD11B, 124900371, SNORD11
  Mus musculus (house mouse): Snord11, Gm26287
  Saccharomyces cerevisiae (budding yeast): SNR70
  Rattus norvegicus (rat): Snord11, Snord11b

[References]
  Poole AR et al. Regulatory RNPs: a novel class of ribonucleoproteins that potentially contribute to ribosome heterogeneity. Biol Open 6:1342-1354 (2017) doi:10.1242/bio.028092
